Ligand: ST14
Organism: Homo sapiens
Protein name: Suppressor of tumorigenicity 14 protein

Receptors in cell-cell communication lists:
- BTN3A1 (Butyrophilin subfamily 3 member A1): listed by Cellinker (via LIANA), NicheNet v2
- PLAU (Urokinase-type plasminogen activator): listed by NicheNet v2; most lists have ligand and receptor the other way round